16-carboxy-hexadecanoyl-CoA (cpd32101) in ModelSEED biochemistry

formula C37H59N7O19P3S, charge -5, mass 1030.89; SMILES CC(C)(COP(=O)([O-])OP(=O)([O-])OC[C@H]1O[C@@H](n2cnc3c(N)ncnc32)[C@H](O)[C@@H]1OP(=O)([O-])[O-])[C@@H](O)C(=O)NCCC(=O)NCCSC(=O)CCCCCCCCCCCCCCC(=O)[O-]; InChIKey GTCSHNMTNCXODY-CCAJQFMUSA-I

Synonyms: 16-carboxy-palmitoyl-CoA; 3'-phosphonatoadenosine 5'-{3-[(3R)-4-({3-[(2-{[15-carboxylatopentadecanoyl]sulfanyl}ethyl)amino]-3-oxopropyl}amino)-3-hydroxy-2,2-dimethyl-4-oxobutyl] diphosphate}; C16:0-DCA-CoA; DC16:0- CoA(5-); hexadecanedioic acid-CoA; hexadecanedioyl coenzyme A; hexadecanedioyl-CoA; hexadecanedioyl-coenzyme A(5-)

MetaCyc CPD-14772; ChEBI 77085

Formed in:
- ATP + CoA + Hexadecanedioate <=> PPi + AMP + 16-carboxy-hexadecanoyl-CoA (rxn51142)
Consumed in:
- Glycerol-3-phosphate + 16-carboxy-hexadecanoyl-CoA <=> CoA + 1-C16:0-DCA-2-LPA (rxn43883)
- Glycerol-3-phosphate + 16-carboxy-hexadecanoyl-CoA <=> CoA + 1-lyso-2-C16:0-alpha,omega-dicaboxyl-phosphatidic acid (rxn47400)
- O2 + 16-carboxy-hexadecanoyl-CoA => H2O2 + (2E)-hexadecenedioyl-CoA (rxn51138)
- Carnitine + 16-carboxy-hexadecanoyl-CoA <=> CoA + O-hexadecanedioyl-L-carnitine (rxn51139)
- H2O + 16-carboxy-hexadecanoyl-CoA => CoA + H+ + Hexadecanedioate (rxn56376)